Kinetic measurements of one enzymatic reaction
Thermotoga maritima: Acting on amino acids and derivatives (EC 5.1.1), TM_0006 (Q9WXM1). Source: Discovery of a dipeptide epimerase enzymatic function guided by homology modeling and virtual screening (PMID 19000819).
  - forward direction; rate law Michaelis-Menten; recombinant; pH 7.5, 28 °C; Km(L-Lysinyl-L-phenylalanine) 0.0039 ± 0.00068 M, kcat/Km(L-Lysinyl-L-phenylalanine) 2700 ± 570 M^-1 s^-1, kcat 10 ± 0.82 s^-1

Reaction: L-Lysinyl-L-phenylalanine <-> L-Lysinyl-D-phenylalanine (SABIO-RK)
MetaNetX Reaction: MNXR131007